Organism: Pyrobaculum calidifontis JCM 11548
Source: RegPrecise 3
Regulator type: Transcription factor
Size: 12 genes in 3 operons
Method: comparative genomics reconstruction; positions are relative to the first gene's start codon

Regulated operons:
Operon cbiE-cbiG
  Site: GTTGGGATATTTCTCCTATA at -65 (score 5.1)
  cbiE (Pcal_1528): Cobalt-precorrin-6y C5-methyltransferase (EC 2.1.1.-)
  cbiG (Pcal_1529): Cobalamin biosynthesis protein CbiG
Operon cbtA-cbiC-cbiH-cbiD-cbiT-cbiL-cbiF
  Site: TATAGGAGAAATATCCCAAC at -239 (score 5.1)
  cbtA (Pcal_1527): Predicted cobalt transporter CbtA
  cbiC (Pcal_1526): Cobalt-precorrin-8x methylmutase (EC 5.4.1.2)
  cbiH (Pcal_1525): Cobalt-precorrin-3b C17-methyltransferase
  cbiD (Pcal_1524): Cobalt-precorrin-6 synthase, anaerobic
  cbiT (Pcal_1523): Cobalt-precorrin-6y C15-methyltransferase [decarboxylating] (EC 2.1.1.-)
  cbiL (Pcal_1522): Cobalt-precorrin-2 C20-methyltransferase (EC 2.1.1.130)
  cbiF (Pcal_1521): Cobalt-precorrin-4 C11-methyltransferase (EC 2.1.1.133)
Operon btuF-btuC-btuD
  Site: TATGGGATATTTCTCCCACA at -21 (score 5.9)
  btuF (Pcal_1519): Vitamin B12 ABC transporter, B12-binding component BtuF
  btuC (Pcal_1518): Vitamin B12 ABC transporter, permease component BtuC
  btuD (Pcal_1517): Vitamin B12 ABC transporter, ATPase component BtuD

Regulon: CblR regulon
Biological process: Cobalamin biosynthesis
Regulog: CblR - Thermoproteales
